MNXR135830: glycerol-3-phosphate acyltransferase (C18:1)

Reaction: sn-glycerol 3-phosphate (MNXM66) + Oleoyl-[acyl-carrier protein] (MNXM728703) = 1-octadec-11-enoyl-sn-glycerol 3-phosphate (MNXM732146) + ACP (MNXM740696)
Not balanced or not checked.
Compounds:
- sn-glycerol 3-phosphate (MNXM66; chebi:57597), C3H7O6P, charge -2, SMILES O=P([O-])([O-])OC[C@H](O)CO
- Oleoyl-[acyl-carrier protein] (MNXM728703; keggC:C01203), C18H33OS*, charge 0, SMILES [*]SC(=O)CCCCCCC/C=C\CCCCCCCC
- 1-octadec-11-enoyl-sn-glycerol 3-phosphate (MNXM732146; seedM:cpd15328)
- ACP (MNXM740696; seedM:cpd11493)
EC numbers: 2.3.1.15 (glycerol-3-phosphate 1-O-acyltransferase)

The same reaction in each source database:
- ModelSEED rxn08552 (glycerol-3-phosphate acyltransferase (C18:1); G3PAT181): 2 H+ + Glycerol-3-phosphate + Octadecenoyl-ACP = ACP + 1-octadec-11-enoyl-sn-glycerol 3-phosphate
